iECB_1328: Glycerophospholipid Metabolism (part 2 of 2)
Organism: Escherichia coli B str. REL606
246 reactions and 24 genes.

reaction | equation | compartment | EC | gene rule | PMID
2AGPGAT181: 2-acyl-glycerophospho-glycerol acyltransferase (n-C18:1) | 2-Acyl-sn-glycero-3-phosphoglycerol (n-C18:1) + ATP + Octadecenoate (n-C18:1) => AMP + Phosphatidylglycerol (dioctadec-11-enoyl, n-C18:1) + Diphosphate | cytosol | - | aas [ECB_02684] | -
ALR4x: Aldose reductase (acetol) | Acetol cytosol + H+ + NADH => (R)-Propane-1,2-diol + NAD+ | cytosol | - | gldA [ECB_03831] | -
GPDDA1: Glycerophosphodiester phosphodiesterase (Glycerophosphocholine) | Sn-Glycero-3-phosphocholine + H2O => Choline + Glycerol 3-phosphate + H+ | cytosol | 3.1.4.46, 3.1.4.2 | ugpQ [ECB_03298] | -
GPDDA1pp: Glycerophosphodiester phosphodiesterase (Glycerophosphocholine) | Sn-Glycero-3-phosphocholine + H2O => Choline + Glycerol 3-phosphate + H+ | periplasm | 3.1.4.46, 3.1.4.2 | glpQ [ECB_02165] | -
GPDDA3: Glycerophosphodiester phosphodiesterase (Glycerophosphoserine) | Glycerophosphoserine + H2O => Glycerol 3-phosphate + H+ + L-Serine | cytosol | 3.1.4.46 | ugpQ [ECB_03298] | -
GPDDA3pp: Glycerophosphodiester phosphodiesterase (Glycerophosphoserine) | Glycerophosphoserine + H2O => Glycerol 3-phosphate + H+ + L-Serine | periplasm | 3.1.4.46 | glpQ [ECB_02165] | -
GPDDA5: Glycerophosphodiester phosphodiesterase (Glycerophosphoinositol) | Sn-Glycero-3-phospho-1-inositol + H2O => Glycerol 3-phosphate + H+ + Myo-Inositol | cytosol | 3.1.4.44 | ugpQ [ECB_03298] | -
GPDDA5pp: Glycerophosphodiester phosphodiesterase (Glycerophosphoinositol) | Sn-Glycero-3-phospho-1-inositol + H2O => Glycerol 3-phosphate + H+ + Myo-Inositol | periplasm | 3.1.4.44 | glpQ [ECB_02165] | -
LPLIPAL2A120: Lysophospholipase L2 (2-acylglycerophosphotidate, n-C12:0) | 2-dodecanoyl-sn-glycerol 3-phosphate + H2O => Dodecanoate (n-C12:0) + Glycerol 3-phosphate + 2 H+ | cytosol | 3.1.1.5 | pldB [ECB_03704] | -
LPLIPAL2A140: Lysophospholipase L2 (2-acylglycerophosphotidate, n-C14:0) | 2-tetradecanoyl-sn-glycerol 3-phosphate + H2O => Glycerol 3-phosphate + 2 H+ + Tetradecanoate (n-C14:0) | cytosol | 3.1.1.5 | pldB [ECB_03704] | -
LPLIPAL2A141: Lysophospholipase L2 (2-acylglycerophosphotidate, n-C14:1) | 2-tetradec-7-enoyl-sn-glycerol 3-phosphate + H2O => Glycerol 3-phosphate + 2 H+ + Tetradecenoate (n-C14:1) | cytosol | 3.1.1.5 | pldB [ECB_03704] | -
LPLIPAL2A160: Lysophospholipase L2 (2-acylglycerophosphotidate, n-C16:0) | 2-hexadecanoyl-sn-glycerol 3-phosphate + H2O => Glycerol 3-phosphate + 2 H+ + Hexadecanoate (n-C16:0) | cytosol | 3.1.1.5 | pldB [ECB_03704] | -
LPLIPAL2A161: Lysophospholipase L2 (2-acylglycerophosphotidate, n-C16:1) | 2-hexadec-9-enoyl-sn-glycerol 3-phosphate + H2O => Glycerol 3-phosphate + 2 H+ + Hexadecenoate (n-C16:1) | cytosol | - | pldB [ECB_03704] | -
LPLIPAL2A180: Lysophospholipase L2 (2-acylglycerophosphotidate, n-C18:0) | 2-octadecanoyl-sn-glycerol 3-phosphate + H2O => Glycerol 3-phosphate + 2 H+ + Octadecanoate (n-C18:0) | cytosol | 3.1.1.5 | pldB [ECB_03704] | -
LPLIPAL2A181: Lysophospholipase L2 (2-acylglycerophosphotidate, n-C18:1) | 2-octadec-11-enoyl-sn-glycerol 3-phosphate + H2O => Glycerol 3-phosphate + 2 H+ + Octadecenoate (n-C18:1) | cytosol | - | pldB [ECB_03704] | -
PGPP181pp: Phosphatidylglycerol phosphate phosphatase (periplasm, n-C18:1) | H2O + Phosphatidylglycerophosphate (dioctadec-11-enoyl, n-C18:1) => Phosphatidylglycerol (dioctadec-11-enoyl, n-C18:1) + Phosphate | periplasm | 3.1.3.27 | pgpA [ECB_00366] or pgpB [ECB_01255] | -
CLPNS181pp: Cardiolipin synthase (periplasmic, n-C18:1) | 2 Phosphatidylglycerol (dioctadec-11-enoyl, n-C18:1) <=> Cardiolipin (tetraoctadec-11-enoyl, n-C18:1) + Glycerol | periplasm | - | ybhO [ECB_00756] or cls [ECB_01223] | -
CLPNH181pp: Cardiolipin hydrolase (periplasm, n-C18:1) | Cardiolipin (tetraoctadec-11-enoyl, n-C18:1) + H2O => H+ + 1,2-dioctadec-11-enoyl-sn-glycerol 3-phosphate + Phosphatidylglycerol (dioctadec-11-enoyl, n-C18:1) | periplasm | - | - | -
PAPA181pp: Phosphatidate phosphatase (periplasmic, n-C18:1) | H2O + 1,2-dioctadec-11-enoyl-sn-glycerol 3-phosphate => 1,2-Diacyl-sn-glycerol (dioctadec-11-enoyl, n-C18:1) + Phosphate | periplasm | - | pgpB [ECB_01255] | -
PLIPA1A181pp: Phospholipase A1 (phosphatidate, n-C18:1) (periplasm) | H2O + 1,2-dioctadec-11-enoyl-sn-glycerol 3-phosphate => 2-octadec-11-enoyl-sn-glycerol 3-phosphate + Octadecenoate (n-C18:1) | periplasm | - | pldA [ECB_03700] | -
PLIPA2A181pp: Phospholipase A2 (phosphatidate, n-C18:1) (periplasm) | H2O + 1,2-dioctadec-11-enoyl-sn-glycerol 3-phosphate => 1-octadec-11-enoyl-sn-glycerol 3-phosphate + H+ + Octadecenoate (n-C18:1) | periplasm | - | pldA [ECB_03700] | -
LPLIPAL1A181pp: Lysophospholipase L1 (2-acylglycerophosphotidate, n-C18:1) (periplasm) | 1-octadec-11-enoyl-sn-glycerol 3-phosphate + H2O => Glycerol 3-phosphate + H+ + Octadecenoate (n-C18:1) | periplasm | - | tesA [ECB_00445] | -
PLIPA1G181pp: Phospholipase A1 (phosphatidylglycerol, n-C18:1) (periplasm) | H2O + Phosphatidylglycerol (dioctadec-11-enoyl, n-C18:1) => 2-Acyl-sn-glycero-3-phosphoglycerol (n-C18:1) + H+ + Octadecenoate (n-C18:1) | periplasm | - | pldA [ECB_03700] | -
PLIPA2G181pp: Phospholipase A2 (phosphatidylglycerol, n-C18:1) (periplasm) | H2O + Phosphatidylglycerol (dioctadec-11-enoyl, n-C18:1) => 1-Acyl-sn-glycero-3-phosphoglycerol (n-C18:1) + H+ + Octadecenoate (n-C18:1) | periplasm | - | pldA [ECB_03700] | -
LPLIPAL1G181pp: Lysophospholipase L1 (2-acylglycerophosphoglycerol, n-C18:1) (periplasm) | 1-Acyl-sn-glycero-3-phosphoglycerol (n-C18:1) + H2O => Glycerophosphoglycerol + H+ + Octadecenoate (n-C18:1) | periplasm | - | tesA [ECB_00445] | -
GPDDA4pp: Glycerophosphodiester phosphodiesterase (Glycerophosphoglycerol) | Glycerophosphoglycerol + H2O => Glycerol 3-phosphate + Glycerol + H+ | periplasm | 3.1.4.46 | glpQ [ECB_02165] | -
CLPNS120pp: Cardiolipin synthase (periplasmic, n-C12:0) | 2 Phosphatidylglycerol (didodecanoyl, n-C12:0) <=> Cardiolipin (tetradodecanoyl, n-C12:0) + Glycerol | periplasm | - | ybhO [ECB_00756] or cls [ECB_01223] | -
CLPNH120pp: Cardiolipin hydrolase (periplasm, n-C12:0) | Cardiolipin (tetradodecanoyl, n-C12:0) + H2O => H+ + 1,2-didodecanoyl-sn-glycerol 3-phosphate + Phosphatidylglycerol (didodecanoyl, n-C12:0) | periplasm | - | - | -
PAPA120pp: Phosphatidate phosphatase (periplasmic, n-C12:0) | H2O + 1,2-didodecanoyl-sn-glycerol 3-phosphate => 1,2-Diacyl-sn-glycerol (didodecanoyl, n-C12:0) + Phosphate | periplasm | - | pgpB [ECB_01255] | -
PLIPA1A120pp: Phospholipase A1 (phosphatidate, n-C12:0) (periplasm) | H2O + 1,2-didodecanoyl-sn-glycerol 3-phosphate => 2-dodecanoyl-sn-glycerol 3-phosphate + Dodecanoate (n-C12:0) | periplasm | 3.1.1.32 | pldA [ECB_03700] | -
PLIPA2A120pp: Phospholipase A2 (phosphatidate, n-C12:0) (periplasm) | H2O + 1,2-didodecanoyl-sn-glycerol 3-phosphate => 1-dodecanoyl-sn-glycerol 3-phosphate + Dodecanoate (n-C12:0) + H+ | periplasm | 3.1.1.4 | pldA [ECB_03700] | -
LPLIPAL1A120pp: Lysophospholipase L1 (2-acylglycerophosphotidate, n-C12:0) (periplasm) | 1-dodecanoyl-sn-glycerol 3-phosphate + H2O => Dodecanoate (n-C12:0) + Glycerol 3-phosphate + H+ | periplasm | 3.1.1.5 | tesA [ECB_00445] | -
PLIPA1G120pp: Phospholipase A1 (phosphatidylglycerol, n-C12:0) (periplasm) | H2O + Phosphatidylglycerol (didodecanoyl, n-C12:0) => 2-Acyl-sn-glycero-3-phosphoglycerol (n-C12:0) + Dodecanoate (n-C12:0) + H+ | periplasm | - | pldA [ECB_03700] | -
PLIPA2G120pp: Phospholipase A2 (phosphatidylglycerol, n-C12:0) (periplasm) | H2O + Phosphatidylglycerol (didodecanoyl, n-C12:0) => 1-Acyl-sn-glycero-3-phosphoglycerol (n-C12:0) + Dodecanoate (n-C12:0) + H+ | periplasm | - | pldA [ECB_03700] | -
LPLIPAL1G120pp: Lysophospholipase L1 (2-acylglycerophosphoglycerol, n-C12:0) (periplasm) | 1-Acyl-sn-glycero-3-phosphoglycerol (n-C12:0) + H2O => Dodecanoate (n-C12:0) + Glycerophosphoglycerol + H+ | periplasm | - | tesA [ECB_00445] | -
CLPNS140pp: Cardiolipin synthase (periplasmic, n-C14:0) | 2 Phosphatidylglycerol (ditetradecanoyl, n-C14:0) <=> Cardiolipin (tetratetradecanoyl, n-C14:0) + Glycerol | periplasm | - | cls [ECB_01223] or ybhO [ECB_00756] | -
CLPNH140pp: Cardiolipin hydrolase (periplasm, n-C14:0) | Cardiolipin (tetratetradecanoyl, n-C14:0) + H2O => H+ + 1,2-ditetradecanoyl-sn-glycerol 3-phosphate + Phosphatidylglycerol (ditetradecanoyl, n-C14:0) | periplasm | - | - | -
PAPA140pp: Phosphatidate phosphatase (periplasmic, n-C14:0) | H2O + 1,2-ditetradecanoyl-sn-glycerol 3-phosphate => 1,2-Diacyl-sn-glycerol (ditetradecanoyl, n-C14:0) + Phosphate | periplasm | - | pgpB [ECB_01255] | -
PLIPA1A140pp: Phospholipase A1 (phosphatidate, n-C14:0) (periplasm) | H2O + 1,2-ditetradecanoyl-sn-glycerol 3-phosphate => 2-tetradecanoyl-sn-glycerol 3-phosphate + Tetradecanoate (n-C14:0) | periplasm | 3.1.1.32 | pldA [ECB_03700] | -
PLIPA2A140pp: Phospholipase A2 (phosphatidate, n-C14:0) (periplasm) | H2O + 1,2-ditetradecanoyl-sn-glycerol 3-phosphate => 1-tetradecanoyl-sn-glycerol 3-phosphate + H+ + Tetradecanoate (n-C14:0) | periplasm | 3.1.1.4 | pldA [ECB_03700] | -
LPLIPAL1A140pp: Lysophospholipase L1 (2-acylglycerophosphotidate, n-C14:0) (periplasm) | 1-tetradecanoyl-sn-glycerol 3-phosphate + H2O => Glycerol 3-phosphate + H+ + Tetradecanoate (n-C14:0) | periplasm | 3.1.1.5 | tesA [ECB_00445] | -
PLIPA1G140pp: Phospholipase A1 (phosphatidylglycerol, n-C14:0) (periplasm) | H2O + Phosphatidylglycerol (ditetradecanoyl, n-C14:0) => 2-Acyl-sn-glycero-3-phosphoglycerol (n-C14:0) + H+ + Tetradecanoate (n-C14:0) | periplasm | - | pldA [ECB_03700] | -
PLIPA2G140pp: Phospholipase A2 (phosphatidylglycerol, n-C14:0) (periplasm) | H2O + Phosphatidylglycerol (ditetradecanoyl, n-C14:0) => 1-Acyl-sn-glycero-3-phosphoglycerol (n-C14:0) + H+ + Tetradecanoate (n-C14:0) | periplasm | - | pldA [ECB_03700] | -
LPLIPAL1G140pp: Lysophospholipase L1 (2-acylglycerophosphoglycerol, n-C14:0) (periplasm) | 1-Acyl-sn-glycero-3-phosphoglycerol (n-C14:0) + H2O => Glycerophosphoglycerol + H+ + Tetradecanoate (n-C14:0) | periplasm | - | tesA [ECB_00445] | -
CLPNS141pp: Cardiolipin synthase (periplasmic, n-C14:1) | 2 Phosphatidylglycerol (ditetradec-7-enoyl, n-C14:1) <=> Cardiolipin (tetratetradec-7-enoyl, n-C14:1) + Glycerol | periplasm | - | ybhO [ECB_00756] or cls [ECB_01223] | -
CLPNH141pp: Cardiolipin hydrolase (periplasm, n-C14:1) | Cardiolipin (tetratetradec-7-enoyl, n-C14:1) + H2O => H+ + 1,2-ditetradec-7-enoyl-sn-glycerol 3-phosphate + Phosphatidylglycerol (ditetradec-7-enoyl, n-C14:1) | periplasm | - | - | -
PAPA141pp: Phosphatidate phosphatase (periplasmic, n-C14:1) | H2O + 1,2-ditetradec-7-enoyl-sn-glycerol 3-phosphate => 1,2-Diacyl-sn-glycerol (ditetradec-7-enoyl, n-C14:1) + Phosphate | periplasm | - | pgpB [ECB_01255] | -
PLIPA1A141pp: Phospholipase A1 (phosphatidate, n-C14:1) (periplasm) | H2O + 1,2-ditetradec-7-enoyl-sn-glycerol 3-phosphate => 2-tetradec-7-enoyl-sn-glycerol 3-phosphate + Tetradecenoate (n-C14:1) | periplasm | 3.1.1.32 | pldA [ECB_03700] | -
PLIPA2A141pp: Phospholipase A2 (phosphatidate, n-C14:1) (periplasm) | H2O + 1,2-ditetradec-7-enoyl-sn-glycerol 3-phosphate => 1-tetradec-7-enoyl-sn-glycerol 3-phosphate + H+ + Tetradecenoate (n-C14:1) | periplasm | 3.1.1.4 | pldA [ECB_03700] | -
LPLIPAL1A141pp: Lysophospholipase L1 (2-acylglycerophosphotidate, n-C14:1) (periplasm) | 1-tetradec-7-enoyl-sn-glycerol 3-phosphate + H2O => Glycerol 3-phosphate + H+ + Tetradecenoate (n-C14:1) | periplasm | 3.1.1.5 | tesA [ECB_00445] | -
PLIPA1G141pp: Phospholipase A1 (phosphatidylglycerol, n-C14:1) (periplasm) | H2O + Phosphatidylglycerol (ditetradec-7-enoyl, n-C14:1) => 2-Acyl-sn-glycero-3-phosphoglycerol (n-C14:1) + H+ + Tetradecenoate (n-C14:1) | periplasm | - | pldA [ECB_03700] | -
PLIPA2G141pp: Phospholipase A2 (phosphatidylglycerol, n-C14:1) (periplasm) | H2O + Phosphatidylglycerol (ditetradec-7-enoyl, n-C14:1) => 1-Acyl-sn-glycero-3-phosphoglycerol (n-C14:1) + H+ + Tetradecenoate (n-C14:1) | periplasm | - | pldA [ECB_03700] | -
LPLIPAL1G141pp: Lysophospholipase L1 (2-acylglycerophosphoglycerol, n-C14:1) (periplasm) | 1-Acyl-sn-glycero-3-phosphoglycerol (n-C14:1) + H2O => Glycerophosphoglycerol + H+ + Tetradecenoate (n-C14:1) | periplasm | - | tesA [ECB_00445] | -
CLPNS160pp: Cardiolipin synthase (periplasmic, n-C16:0) | 2 Phosphatidylglycerol (dihexadecanoyl, n-C16:0) <=> Cardiolipin (tetrahexadecanoyl, n-C16:0) + Glycerol | periplasm | - | ybhO [ECB_00756] or cls [ECB_01223] | -
CLPNH160pp: Cardiolipin hydrolase (periplasm, n-C16:0) | Cardiolipin (tetrahexadecanoyl, n-C16:0) + H2O => H+ + 1,2-dihexadecanoyl-sn-glycerol 3-phosphate + Phosphatidylglycerol (dihexadecanoyl, n-C16:0) | periplasm | - | - | -
PAPA160pp: Phosphatidate phosphatase (periplasmic, n-C16:0) | H2O + 1,2-dihexadecanoyl-sn-glycerol 3-phosphate => 1,2-Diacyl-sn-glycerol (dihexadecanoyl, n-C16:0) + Phosphate | periplasm | 3.1.3.4 | pgpB [ECB_01255] | -
PLIPA1A160pp: Phospholipase A1 (phosphatidate, n-C16:0) (periplasm) | H2O + 1,2-dihexadecanoyl-sn-glycerol 3-phosphate => 2-hexadecanoyl-sn-glycerol 3-phosphate + Hexadecanoate (n-C16:0) | periplasm | 3.1.1.32 | pldA [ECB_03700] | -
PLIPA2A160pp: Phospholipase A2 (phosphatidate, n-C16:0) (periplasm) | H2O + 1,2-dihexadecanoyl-sn-glycerol 3-phosphate => 1-hexadecanoyl-sn-glycerol 3-phosphate + H+ + Hexadecanoate (n-C16:0) | periplasm | 3.1.1.4 | pldA [ECB_03700] | -
LPLIPAL1A160pp: Lysophospholipase L1 (2-acylglycerophosphotidate, n-C16:0) (periplasm) | 1-hexadecanoyl-sn-glycerol 3-phosphate + H2O => Glycerol 3-phosphate + H+ + Hexadecanoate (n-C16:0) | periplasm | 3.1.1.5 | tesA [ECB_00445] | -
PLIPA1G160pp: Phospholipase A1 (phosphatidylglycerol, n-C16:0) (periplasm) | H2O + Phosphatidylglycerol (dihexadecanoyl, n-C16:0) => 2-Acyl-sn-glycero-3-phosphoglycerol (n-C16:0) + H+ + Hexadecanoate (n-C16:0) | periplasm | - | pldA [ECB_03700] | -
PLIPA2G160pp: Phospholipase A2 (phosphatidylglycerol, n-C16:0) (periplasm) | H2O + Phosphatidylglycerol (dihexadecanoyl, n-C16:0) => 1-Acyl-sn-glycero-3-phosphoglycerol (n-C16:0) + H+ + Hexadecanoate (n-C16:0) | periplasm | - | pldA [ECB_03700] | -
LPLIPAL1G160pp: Lysophospholipase L1 (2-acylglycerophosphoglycerol, n-C16:0) (periplasm) | 1-Acyl-sn-glycero-3-phosphoglycerol (n-C16:0) + H2O => Glycerophosphoglycerol + H+ + Hexadecanoate (n-C16:0) | periplasm | - | tesA [ECB_00445] | -
CLPNS161pp: Cardiolipin synthase (periplasmic, n-C16:1) | 2 Phosphatidylglycerol (dihexadec-9-enoyl, n-C16:1) <=> Cardiolipin (tetrahexadec-9-enoyl, n-C16:1) + Glycerol | periplasm | - | cls [ECB_01223] or ybhO [ECB_00756] | -
CLPNH161pp: Cardiolipin hydrolase (periplasm, n-C16:1) | Cardiolipin (tetrahexadec-9-enoyl, n-C16:1) + H2O => H+ + 1,2-dihexadec-9-enoyl-sn-glycerol 3-phosphate + Phosphatidylglycerol (dihexadec-9-enoyl, n-C16:1) | periplasm | - | - | -
PAPA161pp: Phosphatidate phosphatase (periplasmic, n-C16:1) | H2O + 1,2-dihexadec-9-enoyl-sn-glycerol 3-phosphate => 1,2-Diacyl-sn-glycerol (dihexadec-9-enoyl, n-C16:1) + Phosphate | periplasm | - | pgpB [ECB_01255] | -
PLIPA1A161pp: Phospholipase A1 (phosphatidate, n-C16:1) (periplasm) | H2O + 1,2-dihexadec-9-enoyl-sn-glycerol 3-phosphate => 2-hexadec-9-enoyl-sn-glycerol 3-phosphate + Hexadecenoate (n-C16:1) | periplasm | - | pldA [ECB_03700] | -
PLIPA2A161pp: Phospholipase A2 (phosphatidate, n-C16:1) (periplasm) | H2O + 1,2-dihexadec-9-enoyl-sn-glycerol 3-phosphate => 1-hexadec-9-enoyl-sn-glycerol 3-phosphate + H+ + Hexadecenoate (n-C16:1) | periplasm | - | pldA [ECB_03700] | -
LPLIPAL1A161pp: Lysophospholipase L1 (2-acylglycerophosphotidate, n-C16:1) (periplasm) | 1-hexadec-9-enoyl-sn-glycerol 3-phosphate + H2O => Glycerol 3-phosphate + H+ + Hexadecenoate (n-C16:1) | periplasm | - | tesA [ECB_00445] | -
PLIPA1G161pp: Phospholipase A1 (phosphatidylglycerol, n-C16:1) (periplasm) | H2O + Phosphatidylglycerol (dihexadec-9-enoyl, n-C16:1) => 2-Acyl-sn-glycero-3-phosphoglycerol (n-C16:1) + H+ + Hexadecenoate (n-C16:1) | periplasm | - | pldA [ECB_03700] | -
PLIPA2G161pp: Phospholipase A2 (phosphatidylglycerol, n-C16:1) (periplasm) | H2O + Phosphatidylglycerol (dihexadec-9-enoyl, n-C16:1) => 1-Acyl-sn-glycero-3-phosphoglycerol (n-C16:1) + H+ + Hexadecenoate (n-C16:1) | periplasm | - | pldA [ECB_03700] | -
LPLIPAL1G161pp: Lysophospholipase L1 (2-acylglycerophosphoglycerol, n-C16:1) (periplasm) | 1-Acyl-sn-glycero-3-phosphoglycerol (n-C16:1) + H2O => Glycerophosphoglycerol + H+ + Hexadecenoate (n-C16:1) | periplasm | - | tesA [ECB_00445] | -
CLPNS180pp: Cardiolipin synthase (periplasmic, n-C18:0) | 2 Phosphatidylglycerol (dioctadecanoyl, n-C18:0) <=> Cardiolipin (tetraoctadecanoyl, n-C18:0) + Glycerol | periplasm | - | ybhO [ECB_00756] or cls [ECB_01223] | -
CLPNH180pp: Cardiolipin hydrolase (periplasm, n-C18:0) | Cardiolipin (tetraoctadecanoyl, n-C18:0) + H2O => H+ + 1,2-dioctadecanoyl-sn-glycerol 3-phosphate + Phosphatidylglycerol (dioctadecanoyl, n-C18:0) | periplasm | - | - | -
PAPA180pp: Phosphatidate phosphatase (periplasmic, n-C18:0) | H2O + 1,2-dioctadecanoyl-sn-glycerol 3-phosphate => 1,2-Diacyl-sn-glycerol (dioctadecanoyl, n-C18:0) + Phosphate | periplasm | - | pgpB [ECB_01255] | -
PLIPA1A180pp: Phospholipase A1 (phosphatidate, n-C18:0) (periplasm) | H2O + 1,2-dioctadecanoyl-sn-glycerol 3-phosphate => 2-octadecanoyl-sn-glycerol 3-phosphate + Octadecanoate (n-C18:0) | periplasm | 3.1.1.32 | pldA [ECB_03700] | -
PLIPA2A180pp: Phospholipase A2 (phosphatidate, n-C18:0) (periplasm) | H2O + 1,2-dioctadecanoyl-sn-glycerol 3-phosphate => 1-octadecanoyl-sn-glycerol 3-phosphate + H+ + Octadecanoate (n-C18:0) | periplasm | 3.1.1.4 | pldA [ECB_03700] | -
LPLIPAL1A180pp: Lysophospholipase L1 (2-acylglycerophosphotidate, n-C18:0) (periplasm) | 1-octadecanoyl-sn-glycerol 3-phosphate + H2O => Glycerol 3-phosphate + H+ + Octadecanoate (n-C18:0) | periplasm | 3.1.1.5 | tesA [ECB_00445] | -
PLIPA1G180pp: Phospholipase A1 (phosphatidylglycerol, n-C18:0) (periplasm) | H2O + Phosphatidylglycerol (dioctadecanoyl, n-C18:0) => 2-Acyl-sn-glycero-3-phosphoglycerol (n-C18:0) + H+ + Octadecanoate (n-C18:0) | periplasm | - | pldA [ECB_03700] | -
PLIPA2G180pp: Phospholipase A2 (phosphatidylglycerol, n-C18:0) (periplasm) | H2O + Phosphatidylglycerol (dioctadecanoyl, n-C18:0) => 1-Acyl-sn-glycero-3-phosphoglycerol (n-C18:0) + H+ + Octadecanoate (n-C18:0) | periplasm | - | pldA [ECB_03700] | -
LPLIPAL1G180pp: Lysophospholipase L1 (2-acylglycerophosphoglycerol, n-C18:0) (periplasm) | 1-Acyl-sn-glycero-3-phosphoglycerol (n-C18:0) + H2O => Glycerophosphoglycerol + H+ + Octadecanoate (n-C18:0) | periplasm | - | tesA [ECB_00445] | -
PGPP120pp: Phosphatidylglycerol phosphate phosphatase (periplasm, n-C14:0) | H2O + Phosphatidylglycerophosphate (didodecanoyl, n-C12:0) => Phosphatidylglycerol (didodecanoyl, n-C12:0) + Phosphate | periplasm | 3.1.3.27 | pgpA [ECB_00366] or pgpB [ECB_01255] | -
PGPP140pp: Phosphatidylglycerol phosphate phosphatase (periplasm, n-C14:0) | H2O + Phosphatidylglycerophosphate (ditetradecanoyl, n-C14:0) => Phosphatidylglycerol (ditetradecanoyl, n-C14:0) + Phosphate | periplasm | - | pgpA [ECB_00366] or pgpB [ECB_01255] | -
PGPP141pp: Phosphatidylglycerol phosphate phosphatase (periplasm, n-C14:1) | H2O + Phosphatidylglycerophosphate (ditetradec-7-enoyl, n-C14:1) => Phosphatidylglycerol (ditetradec-7-enoyl, n-C14:1) + Phosphate | periplasm | - | pgpA [ECB_00366] or pgpB [ECB_01255] | -
PGPP160pp: Phosphatidylglycerol phosphate phosphatase (periplasm, n-C16:0) | H2O + Phosphatidylglycerophosphate (dihexadecanoyl, n-C16:0) => Phosphatidylglycerol (dihexadecanoyl, n-C16:0) + Phosphate | periplasm | 3.1.3.27 | pgpA [ECB_00366] or pgpB [ECB_01255] | -
PGPP161pp: Phosphatidylglycerol phosphate phosphatase (periplasm, n-C16:1) | H2O + Phosphatidylglycerophosphate (dihexadec-9-enoyl, n-C16:1) => Phosphatidylglycerol (dihexadec-9-enoyl, n-C16:1) + Phosphate | periplasm | 3.1.3.27 | pgpA [ECB_00366] or pgpB [ECB_01255] | -
PGPP180pp: Phosphatidylglycerol phosphate phosphatase (periplasm, n-C18:0) | H2O + Phosphatidylglycerophosphate (dioctadecanoyl, n-C18:0) => Phosphatidylglycerol (dioctadecanoyl, n-C18:0) + Phosphate | periplasm | 3.1.3.27 | pgpA [ECB_00366] or pgpB [ECB_01255] | -
PLIPA1E120pp: Phospholipase A1 (phosphatidylethanolamine, n-C12:0) (periplasm) | H2O + Phosphatidylethanolamine (didodecanoyl, n-C12:0) => 2-Acyl-sn-glycero-3-phosphoethanolamine (n-C12:0) + Dodecanoate (n-C12:0) + H+ | periplasm | - | pldA [ECB_03700] | -
PLIPA1E140pp: Phospholipase A1 (phosphatidylethanolamine, n-C14:0) (periplasm) | H2O + Phosphatidylethanolamine (ditetradecanoyl, n-C14:0) => 2-Acyl-sn-glycero-3-phosphoethanolamine (n-C14:0) + H+ + Tetradecanoate (n-C14:0) | periplasm | - | pldA [ECB_03700] | -
PLIPA1E141pp: Phospholipase A1 (phosphatidylethanolamine, n-C14:1) (periplasm) | H2O + Phosphatidylethanolamine (ditetradec-7-enoyl, n-C14:1) => 2-Acyl-sn-glycero-3-phosphoethanolamine (n-C14:1) + H+ + Tetradecenoate (n-C14:1) | periplasm | - | pldA [ECB_03700] | -
PLIPA1E160pp: Phospholipase A1 (phosphatidylethanolamine, n-C16:0) (periplasm) | H2O + Phosphatidylethanolamine (dihexadecanoyl, n-C16:0) => 2-Acyl-sn-glycero-3-phosphoethanolamine (n-C16:0) + H+ + Hexadecanoate (n-C16:0) | periplasm | 3.1.1.32 | pldA [ECB_03700] | -
PLIPA1E161pp: Phospholipase A1 (phosphatidylethanolamine, n-C16:1) (periplasm) | H2O + Phosphatidylethanolamine (dihexadec-9enoyl, n-C16:1) => 2-Acyl-sn-glycero-3-phosphoethanolamine (n-C16:1) + H+ + Hexadecenoate (n-C16:1) | periplasm | - | pldA [ECB_03700] | -
PLIPA1E180pp: Phospholipase A1 (phosphatidylethanolamine, n-C18:0) (periplasm) | H2O + Phosphatidylethanolamine (dioctadecanoyl, n-C18:0) => 2-Acyl-sn-glycero-3-phosphoethanolamine (n-C18:0) + H+ + Octadecanoate (n-C18:0) | periplasm | 3.1.1.32 | pldA [ECB_03700] | -
PLIPA1E181pp: Phospholipase A1 (phosphatidylethanolamine, n-C18:1) (periplasm) | H2O + Phosphatidylethanolamine (dioctadec-11-enoyl, n-C18:1) => 2-Acyl-sn-glycero-3-phosphoethanolamine (n-C18:1) + H+ + Octadecenoate (n-C18:1) | periplasm | - | pldA [ECB_03700] | -
PLIPA2E120pp: Phospholipase A2 (phosphatidylethanolamine, n-C12:0) (periplasm) | H2O + Phosphatidylethanolamine (didodecanoyl, n-C12:0) => 1-Acyl-sn-glycero-3-phosphoethanolamine (n-C12:0) + Dodecanoate (n-C12:0) + H+ | periplasm | - | pldA [ECB_03700] | -
LPLIPAL1E120pp: Lysophospholipase L1 (2-acylglycerophosphoethanolamine, n-C12:0) (periplasm) | 1-Acyl-sn-glycero-3-phosphoethanolamine (n-C12:0) + H2O => Dodecanoate (n-C12:0) + Sn-Glycero-3-phosphoethanolamine + H+ | periplasm | - | tesA [ECB_00445] | -
GPDDA2pp: Glycerophosphodiester phosphodiesterase (Glycerophosphoethanolamine) | Sn-Glycero-3-phosphoethanolamine + H2O => Ethanolamine + Glycerol 3-phosphate + H+ | periplasm | 3.1.4.46, 3.1.4.2 | glpQ [ECB_02165] | -
PLIPA2E140pp: Phospholipase A2 (phosphatidylethanolamine, n-C14:0) (periplasm) | H2O + Phosphatidylethanolamine (ditetradecanoyl, n-C14:0) => 1-Acyl-sn-glycero-3-phosphoethanolamine (n-C14:0) + H+ + Tetradecanoate (n-C14:0) | periplasm | - | pldA [ECB_03700] | -
LPLIPAL1E140pp: Lysophospholipase L1 (2-acylglycerophosphoethanolamine, n-C14:0) (periplasm) | 1-Acyl-sn-glycero-3-phosphoethanolamine (n-C14:0) + H2O => Sn-Glycero-3-phosphoethanolamine + H+ + Tetradecanoate (n-C14:0) | periplasm | - | tesA [ECB_00445] | -
PLIPA2E141pp: Phospholipase A2 (phosphatidylethanolamine, n-C14:1) (periplasm) | H2O + Phosphatidylethanolamine (ditetradec-7-enoyl, n-C14:1) => 1-Acyl-sn-glycero-3-phosphoethanolamine (n-C14:1) + H+ + Tetradecenoate (n-C14:1) | periplasm | - | pldA [ECB_03700] | -
LPLIPAL1E141pp: Lysophospholipase L1 (2-acylglycerophosphoethanolamine, n-C14:1) (periplasm) | 1-Acyl-sn-glycero-3-phosphoethanolamine (n-C14:1) + H2O => Sn-Glycero-3-phosphoethanolamine + H+ + Tetradecenoate (n-C14:1) | periplasm | - | tesA [ECB_00445] | -
PLIPA2E160pp: Phospholipase A2 (phosphatidylethanolamine, n-C16:0) (periplasm) | H2O + Phosphatidylethanolamine (dihexadecanoyl, n-C16:0) => 1-Acyl-sn-glycero-3-phosphoethanolamine (n-C16:0) + H+ + Hexadecanoate (n-C16:0) | periplasm | - | pldA [ECB_03700] | -
LPLIPAL1E160pp: Lysophospholipase L1 (2-acylglycerophosphoethanolamine, n-C16:0) (periplasm) | 1-Acyl-sn-glycero-3-phosphoethanolamine (n-C16:0) + H2O => Sn-Glycero-3-phosphoethanolamine + H+ + Hexadecanoate (n-C16:0) | periplasm | - | tesA [ECB_00445] | -
PLIPA2E161pp: Phospholipase A2 (phosphatidylethanolamine, n-C16:1) (periplasm) | H2O + Phosphatidylethanolamine (dihexadec-9enoyl, n-C16:1) => 1-Acyl-sn-glycero-3-phosphoethanolamine (n-C16:1) + H+ + Hexadecenoate (n-C16:1) | periplasm | - | pldA [ECB_03700] | -
LPLIPAL1E161pp: Lysophospholipase L1 (2-acylglycerophosphoethanolamine, n-C16:1) (periplasm) | 1-Acyl-sn-glycero-3-phosphoethanolamine (n-C16:1) + H2O => Sn-Glycero-3-phosphoethanolamine + H+ + Hexadecenoate (n-C16:1) | periplasm | - | tesA [ECB_00445] | -
PLIPA2E180pp: Phospholipase A2 (phosphatidylethanolamine, n-C18:0) (periplasm) | H2O + Phosphatidylethanolamine (dioctadecanoyl, n-C18:0) => 1-Acyl-sn-glycero-3-phosphoethanolamine (n-C18:0) + H+ + Octadecanoate (n-C18:0) | periplasm | - | pldA [ECB_03700] | -
LPLIPAL1E180pp: Lysophospholipase L1 (2-acylglycerophosphoethanolamine, n-C18:0) (periplasm) | 1-Acyl-sn-glycero-3-phosphoethanolamine (n-C18:0) + H2O => Sn-Glycero-3-phosphoethanolamine + H+ + Octadecanoate (n-C18:0) | periplasm | - | tesA [ECB_00445] | -
PLIPA2E181pp: Phospholipase A2 (phosphatidylethanolamine, n-C18:1) (periplasm) | H2O + Phosphatidylethanolamine (dioctadec-11-enoyl, n-C18:1) => 1-Acyl-sn-glycero-3-phosphoethanolamine (n-C18:1) + H+ + Octadecenoate (n-C18:1) | periplasm | - | pldA [ECB_03700] | -
LPLIPAL1E181pp: Lysophospholipase L1 (2-acylglycerophosphoethanolamine, n-C18:1) (periplasm) | 1-Acyl-sn-glycero-3-phosphoethanolamine (n-C18:1) + H2O => Sn-Glycero-3-phosphoethanolamine + H+ + Octadecenoate (n-C18:1) | periplasm | - | tesA [ECB_00445] | -
LPLIPAL2E120: Lysophospholipase L2 (2-acylglycerophosphoethanolamine, n-C12:0) | 2-Acyl-sn-glycero-3-phosphoethanolamine (n-C12:0) + H2O => Dodecanoate (n-C12:0) + Sn-Glycero-3-phosphoethanolamine + H+ | cytosol | - | pldB [ECB_03704] | -
LPLIPAL2E140: Lysophospholipase L2 (2-acylglycerophosphoethanolamine, n-C14:0) | 2-Acyl-sn-glycero-3-phosphoethanolamine (n-C14:0) + H2O => Sn-Glycero-3-phosphoethanolamine + H+ + Tetradecanoate (n-C14:0) | cytosol | - | pldB [ECB_03704] | -
LPLIPAL2E141: Lysophospholipase L2 (2-acylglycerophosphoethanolamine, n-C14:1) | 2-Acyl-sn-glycero-3-phosphoethanolamine (n-C14:1) + H2O => Sn-Glycero-3-phosphoethanolamine + H+ + Tetradecenoate (n-C14:1) | cytosol | - | pldB [ECB_03704] | -
LPLIPAL2E160: Lysophospholipase L2 (2-acylglycerophosphoethanolamine, n-C16:0) | 2-Acyl-sn-glycero-3-phosphoethanolamine (n-C16:0) + H2O => Sn-Glycero-3-phosphoethanolamine + H+ + Hexadecanoate (n-C16:0) | cytosol | 3.1.1.5 | pldB [ECB_03704] | -
LPLIPAL2E161: Lysophospholipase L2 (2-acylglycerophosphoethanolamine, n-C16:1) | 2-Acyl-sn-glycero-3-phosphoethanolamine (n-C16:1) + H2O => Sn-Glycero-3-phosphoethanolamine + H+ + Hexadecenoate (n-C16:1) | cytosol | - | pldB [ECB_03704] | -
LPLIPAL2E180: Lysophospholipase L2 (2-acylglycerophosphoethanolamine, n-C18:0) | 2-Acyl-sn-glycero-3-phosphoethanolamine (n-C18:0) + H2O => Sn-Glycero-3-phosphoethanolamine + H+ + Octadecanoate (n-C18:0) | cytosol | 3.1.1.5 | pldB [ECB_03704] | -
LPLIPAL2E181: Lysophospholipase L2 (2-acylglycerophosphoethanolamine, n-C18:1) | 2-Acyl-sn-glycero-3-phosphoethanolamine (n-C18:1) + H2O => Sn-Glycero-3-phosphoethanolamine + H+ + Octadecenoate (n-C18:1) | cytosol | - | pldB [ECB_03704] | -
LPLIPAL2G120: Lysophospholipase L2 (2-acylglycerophosphoglycerol, n-C12:0) | 2-Acyl-sn-glycero-3-phosphoglycerol (n-C12:0) + H2O => Dodecanoate (n-C12:0) + Glycerophosphoglycerol + H+ | cytosol | - | pldB [ECB_03704] | -
LPLIPAL2G140: Lysophospholipase L2 (2-acylglycerophosphoglycerol, n-C14:0) | 2-Acyl-sn-glycero-3-phosphoglycerol (n-C14:0) + H2O => Glycerophosphoglycerol + H+ + Tetradecanoate (n-C14:0) | cytosol | - | pldB [ECB_03704] | -
LPLIPAL2G141: Lysophospholipase L2 (2-acylglycerophosphoglycerol, n-C14:1) | 2-Acyl-sn-glycero-3-phosphoglycerol (n-C14:1) + H2O => Glycerophosphoglycerol + H+ + Tetradecenoate (n-C14:1) | cytosol | - | pldB [ECB_03704] | -
LPLIPAL2G160: Lysophospholipase L2 (2-acylglycerophosphoglycerol, n-C16:0) | 2-Acyl-sn-glycero-3-phosphoglycerol (n-C16:0) + H2O => Glycerophosphoglycerol + H+ + Hexadecanoate (n-C16:0) | cytosol | - | pldB [ECB_03704] | -
LPLIPAL2G161: Lysophospholipase L2 (2-acylglycerophosphoglycerol, n-C16:1) | 2-Acyl-sn-glycero-3-phosphoglycerol (n-C16:1) + H2O => Glycerophosphoglycerol + H+ + Hexadecenoate (n-C16:1) | cytosol | - | pldB [ECB_03704] | -
LPLIPAL2G180: Lysophospholipase L2 (2-acylglycerophosphoglycerol, n-C18:0) | 2-Acyl-sn-glycero-3-phosphoglycerol (n-C18:0) + H2O => Glycerophosphoglycerol + H+ + Octadecanoate (n-C18:0) | cytosol | - | pldB [ECB_03704] | -
LPLIPAL2G181: Lysophospholipase L2 (2-acylglycerophosphoglycerol, n-C18:1) | 2-Acyl-sn-glycero-3-phosphoglycerol (n-C18:1) + H2O => Glycerophosphoglycerol + H+ + Octadecenoate (n-C18:1) | cytosol | - | pldB [ECB_03704] | -